Interleukin-12 family signaling

Organism: Homo sapiens
Source: Reactome R-HSA-447115; GO: interleukin-12-mediated signaling pathway (GO:0035722)

Part of: Signaling by Interleukins
Child pathways:
- Interleukin-12 signaling
- Interleukin-27 signaling
- Interleukin-23 signaling
- Interleukin-35 Signalling

Interleukin-12 (IL-12) is a heterodimer of interleukin-12 subunit alpha (IL12A, IL-12p35) and interleukin-12 subunit beta (IL12B, IL-12p40). It is a potent immunoregulatory cytokine involved in the generation of cell mediated immunity to intracellular pathogens. It is produced by antigen presenting cells, including dendritic cells, macrophages/monocytes, neutrophils and some B cells (D'Andrea et al. 1992, Kobayashi et al.1989, Heufler et al.1996). It enhances the cytotoxic activity of natural killer (NK) cells and cytotoxic T cells, stimulating proliferation of activated NK and T cells and induces production of interferon gamma (IFN gamma) by these cells (Stern et al. 1990). IL-12 also plays an important role in immunomodulation by promoting cell mediated immunity through induction of a class 1 T helper cell (Th1) immune response. IL-12 may contribute to immunopathological conditions such as rheumatoid arthritis (McIntyre et al. 1996).
The receptor for IL-12 is a heterodimer of IL-12Rbeta1 (IL12RB1) and IL-12Rbeta2 (IL12RB2), both highly homologous to Interleukin-6 receptor subunit beta (IL6ST,gp130). Each has an extracellular ligand binding domain, a transmembrane domain and a cytosolic domain containing box 1 and box 2 sequences that mediate binding of Janus family tyrosine kinases (JAKs). IL-12 binding is believed to bring about the heterodimerization and generation of a high affinity receptor complex capable of signal transduction. In this model, receptor dimerization leads to juxtaposition of the cytosolic domains and subsequent tyrosine phosphorylation and activation of JAK2 and TYK2. These activated kinases, in turn, tyrosine phosphorylate and activate several members of the signal transducer and activator of transcription (STAT) family, mainly STAT4, while also STAT1, STAT3 and STAT5 have been reported to be activated (Bacon et al. 1995, Jacobson et al. 1995, Yu et al. 1996, Gollob et al.1995). The STATs translocate to the nucleus to activate transcription of several genes, including IFN gamma. The production of IFN gamma has a pleiotropic effect in the cell, stimulating production of molecules important to cell mediated immunity. In particular, IFN gamma stimulates production of more IL-12 and sets up a positive regulation loop between IL-12 signaling and IFN gamma (Chan et al. 1991). The importance of IL-12 for this loop is demonstrated by IL-12 and STAT4 knockout mice that are severely compromised in IFN-gamma production (Kaplan et al. 1996; Magram et al. 1996), as well as by patients with IL12B mutations that are severely compromised in IFN-gamma production (Altare et al.1998).
References, PMID: 25796985, 8683106, 8630732, 9454765, 7638186, 7722452, 27020866, 8977288, 8700209, 2504877, 8605935, 1672545, 1357073, 2204066, 9854038

Genes (sub-pathways included) (56): AIP, ANXA2, ARF1, BOLA2, CA1, CANX, CAPZA1, CDC42, CFL1, CNN2, CRLF1, EBI3, GSTA2, GSTO1, HNRNPA2B1, HNRNPDL, HNRNPF, HSPA9, IFNG, IL10, IL12A, IL12B, IL12RB1, IL12RB2, IL23A, IL23R, IL27, IL27RA, IL6ST, JAK1, JAK2, LCP1, LMNB1, MIF, MSN, MTAP, P4HB, PAK2, PDCD4, PITPNA, PPIA, PSME2, RALA, RAP1B, RPLP0, SERPINB2, SNRPA1, SOD1, SOD2, STAT1, STAT3, STAT4, TALDO1, TCP1, TYK2, VAMP7